Canonical pathway of STAT3 signaling
Perspectives Regarding the Intersections between STAT3 and Oxidative Metabolism in Cancer. Kyung-Soo Chun, et al. Cells. 2020 Oct;9(10):2202. PMC7600636, F2

The canonical pathway of STAT3 signaling. IL-6 uses the JAK/STAT3 pathway to transduce its canonical signaling in cells. IL-6-induced STAT3 activation is transient, owing to the induction of the feedback inhibitor, SOCS3. Persistent activation of STAT3 by Src or Abl requires nucleocytoplasmic shuttling. SHP1, SHP2, and PIAS augment the negative regulation of STAT3 phosphorylation, which antagonizes survival signaling.

Automatic matches of the figure's words to Homo sapiens gene names (unchecked): STAT3, SOCS3, SRC
Automatic matches of the figure's words to Mus musculus gene names (unchecked): Stat3, Socs3, Src
